Automatic matches of the figure's words to Homo sapiens gene names (unchecked): NPY, PYY, RACK1, MTOR

Caption: Summary of signaling pathway by which PP-fold peptides increase cell proliferation. Components in green circles indicate sites of interventions (noted in red next to the green circles) conducted in this study. DPPIV, dipeptidyl peptidase IV; NPY1–36, neuropeptide Y1–36; PYY1–36, peptide YY1–36; NPY3–36, neuropeptide Y3–36; PYY3–36, peptide YY3–36; Gi, inhibitory G-protein; βγ, βγ subunits of G protein; PLC, phospholipase C; PKC, protein kinase C; DAG, diacyglycerol; IP3, inositol trisphosphate; Ca2+, calcium; RACK1, receptor for activated C kinase 1; ERKs, extracellular-signal-regulated kinases; PI3Ks, phosphatidylinositol 3-kinases; DPI, diphenyleneiodonium; SFKs, src family kinases; mTOR, mammalian target of rapamycin; ROCK, Rho-associated protein kinase; p38 MAPKs, p38 mitogen-activated protein kinases; NADPH oxidase, nicotinamide adenine dinucleotide phosphate oxidases.
Paper: Role of RACK1 in the differential proliferative effects of neuropeptide Y1–36 and peptide YY1–36 in SHR vs. WKY preglomerular vascular smooth muscle cells. Dongmei Cheng, et al. Am J Physiol Renal Physiol. 2013 Mar 15;304(6):F770-F780. PMC3602699, F9
Pathway figure: Summary of signaling pathway by which PP-fold peptides increase cell proliferation
